MNXR204934: reaction in the MetaNetX namespace

Reaction: alpha-D-galactose (MNXM1364486) + beta-GalCer (MNXM1508560) = trihexosyl ceramide (MNXM1560770) + H2O (WATER)
Not balanced or not checked.

The same reaction in each source database:
- VMH GLA2l: Water + trihexosyl ceramide => D-Galactose + galactosyl glucosyl ceramide
- VMH HMR_0803: Water + trihexosyl ceramide => galactosyl glucosyl ceramide + D-Galactose
